serine protease
Organism: Homo sapiens
Source: HGNC, functional category of intercellular communication
Parent category: secreted peptidase

Members (30):
1. ENDOU, HTRA1, KLK11, KLK4, KLK6, KLK7, KLK8, MASP1, PRSS1, PRSS12, PRSS2, PRSS22, PRSS23, PRSS27, PRSS29P, PRSS3, PRSS33, PRSS35, PRSS36, PRSS37, PRSS38, PRSS45P, PRSS46P, PRSS47P, PRSS48, PRSS53, PRSS54, PRSS56, PRSS58, PRSS8